Reaction: reduced [NADPH--hemoprotein reductase] + O2 + tryptamine = oxidized [NADPH--hemoprotein reductase] + serotonin + H2O
Not balanced or not checked.
Compounds:
- reduced [NADPH--hemoprotein reductase] (MNXM1090405; rheaG:11964)
- O2 (MNXM735438; chebi:15379), O2, charge 0, SMILES O=O
- tryptamine (MNXM806; chebi:57887), C10H13N2, charge 1, SMILES [NH3+]CCC1=CNC2=CC=CC=C12
- oxidized [NADPH--hemoprotein reductase] (MNXM1090406; rheaG:11965)
- serotonin (MNXM357; chebi:350546), C10H13N2O, charge 1, SMILES [NH3+]CCC1=CNC2=C1C=C(O)C=C2
- H2O (WATER; mnx:WATER), H2O, charge 0, SMILES [H]O[H]

The same reaction in each source database:
- Rhea: tryptamine + reduced [NADPH--hemoprotein reductase] + O2 = serotonin + oxidized [NADPH--hemoprotein reductase] + H2O + H(+)

Names: tryptamine 5-hydroxylase
EC numbers: 1.14.14.186 (tryptamine 5-hydroxylase)
Source identifiers: Rhea 52320
MetaNetX MNXR169842
